KRTAP9-8 (Homo sapiens): relations recorded in Comparative Toxicogenomics Database

KRTAP9-8 is affected by Resveratrol [PMID 23557933]; aflatoxin B1 [PMID 27153756]; benzo[a]pyrene [PMID 27901495]; clothianidin [PMID 31626844]; methylisothiazolinone [PMID 31629900].